Enzyme: Aurka
Species: Mus musculus
Database: iPTMnet
Note: the organism is that of the substrates

Substrates (phosphorylation sites) (1):
- H3c1 (H3 clustered histone 1): S11 (SIGNOR); PMID 12234980
